pentaerythritol trinitrate + NADPH = pentaerythritol dinitrate + nitrite + NADP(+)
Rhea reaction RHEA:80167

Left side:
- pentaerythritol trinitrate [pentrinitrol]: CHEBI:135114; formula C5H9N3O10, charge 0; SMILES O=[N+]([O-])OCC(CO)(CO[N+](=O)[O-])CO[N+](=O)[O-]
- NADPH [NADPH(4−)]: CHEBI:57783; formula C21H26N7O17P3, charge -4; SMILES NC(=O)C1=CN([C@@H]2O[C@H](COP(=O)([O-])OP(=O)([O-])OC[C@H]3O[C@@H](n4cnc5c(N)ncnc54)[C@H](OP(=O)([O-])[O-])[C@@H]3O)[C@@H](O)[C@H]2O)C=CC1
Right side:
- pentaerythritol dinitrate: CHEBI:25877; formula C5H10N2O8, charge 0; SMILES O=[N+]([O-])OCC(CO)(CO)CO[N+](=O)[O-]
- nitrite: CHEBI:16301; formula NO2, charge -1; SMILES O=N[O-]
- NADP(+) [NADP(3−)]: CHEBI:58349; formula C21H25N7O17P3, charge -3; SMILES NC(=O)c1ccc[n+]([C@@H]2O[C@H](COP(=O)([O-])OP(=O)([O-])OC[C@H]3O[C@@H](n4cnc5c(N)ncnc54)[C@H](OP(=O)([O-])[O-])[C@@H]3O)[C@@H](O)[C@H]2O)c1
Reaction SMILES (left to right): O=[N+]([O-])OCC(CO)(CO[N+](=O)[O-])CO[N+](=O)[O-].NC(=O)C1=CN([C@@H]2O[C@H](COP(=O)([O-])OP(=O)([O-])OC[C@H]3O[C@@H](N4C=NC5=C4N=CN=C5N)[C@H](OP(=O)([O-])[O-])[C@@H]3O)[C@@H](O)[C@H]2O)C=CC1>>O=[N+]([O-])OCC(CO)(CO)CO[N+](=O)[O-].O=N[O-].NC(=O)C1=CC=C[N+]([C@@H]2O[C@H](COP(=O)([O-])OP(=O)([O-])OC[C@H]3O[C@@H](N4C=NC5=C4N=CN=C5N)[C@H](OP(=O)([O-])[O-])[C@@H]3O)[C@@H](O)[C@H]2O)=C1
Status: approved, chemically balanced.

Enzymes curated in Swiss-Prot (1 proteins, 1 organisms):
- Enterobacter cloacae: onr, Pentaerythritol tetranitrate reductase (P71278; physiological direction left-to-right; experimental; PMID:8919782)

Literature: PMID:8919782
